Compound: D-Urobilin
KEGG compound C05795

[Properties]
Formula: C33H40N4O6
Exact mass: 588.2948
Mol weight: 588.69

[Reactions]
2 D-Urobilinogen + Oxygen <=> 2 D-Urobilin + 2 H2O (R00070)

[Pathways]
Porphyrin metabolism (map00860)
Metabolic pathways (map01100)
Biosynthesis of secondary metabolites (map01110)

[Cross-references]
PubChem: 8090
ChEBI: 4259
J-GLOBAL: J2.759.311I
